Peroxisome membrane
Organism: Homo sapiens
Source: Membranome, membrane

Members (8):
- ACBD5, FAR1, FAR2, PEX13, PEX14, PEX2, PEX26, PEX3